Relations of Homo sapiens GPAA1 in Comparative Toxicogenomics Database, through Pathway Commons

GPAA1 is affected by (+)-catechin [PMID 24763279]; 14-Deoxy-11,12-didehydroandrographolide [PMID 22101062]; 2,3,7,8-tetrachlorodibenzodioxine [PMID 15667827, 17942748, 19684285, 33387578]; Enterolactone [PMID 19167446]; Resveratrol [PMID 19167446]; acrylamide [PMID 32763439]; aristolochic acid A [PMID 33212167]; benzo[a]pyrene [PMID 22316170]; cisplatin [PMID 21858171]; copper(II) sulfate [PMID 19549813]; coumestrol [PMID 19167446]; cycloheximide [PMID 19684285]; cyclosporin A [PMID 20106945]; hydralazine [PMID 17183730]; iron dichloride [PMID 35984750]; ivermectin [PMID 32959892]; lead(0) [PMID 28903495]; phenobarbital [PMID 19159669]; piroxicam [PMID 21858171]; quercetin [PMID 21632981]; sunitinib [PMID 31533062]; valproic acid [PMID 17183730, 23179753, 25979313, 29154799].